Type: protein
Organism: Homo sapiens

Targets:
[this protein] increases the expression of NAB2 by transcriptional regulation (indirect). PMID 20506119
[this protein] represses the expression of NAB2 by transcriptional regulation (indirect). PMID 20506119

Regulator: EGR3
Identifier: Q06889
Protein name: Early growth response protein 3